Il1r2+Il1rap
Organism: Mus musculus

Ligands in cell-cell communication lists:
1. Il1a (Interleukin-1 alpha): listed by LIANA mouse consensus
2. Il1b (Interleukin-1 beta): listed by LIANA mouse consensus